Summary of melanin chemiexcitation pathway
Role of Melanin Chemiexcitation in Melanoma Progression and Drug Resistance. Sanjay Premi. Front Oncol. 2020;10:1305. PMC7425655, F1

Summary of melanin chemiexcitation pathway. NOS and NOX enzymes are upregulated by UV exposure or endogenous factors, leading to generation of NO·, and O2·−, which instantly combine to produce ONOO−. The peroxynitrite oxidizes melanin an excited triplet state melanin-carbonyl which has energy equivalent to a UV photon. The melanin monomer 5,6-dihydroxyindole-2-carboxylic acid (DHICA) is used as an example. This carbonyl donates its energy to DNA through radiationless transfer, generating pyrimidine dimers in the dark. The remaining carbonyl molecule implements reactive carbonyl species (RNS). Complete details of the chemiexcitation pathway are explained in Premi et al. ().
